Map3k1
Mus musculus, iPTMnet

Note: the organism is that of the substrates

Substrates (phosphorylation sites) (2):
- Map2k1 (mitogen-activated protein kinase kinase 1): S218 (SIGNOR); S222 (SIGNOR); PMID 8131746
- Map3k1 (mitogen-activated protein kinase kinase kinase 1): T1381 (UniProt); T1393 (UniProt); PMID 9078260
